An enzyme

## Reaction
- geranyl diphosphate + isopentenyl diphosphate = diphosphate + (2Z,6E)-farnesyl diphosphate

## Reactions in KEGG
- Geranyl diphosphate + Isopentenyl diphosphate <=> 2-cis,6-trans-Farnesyl diphosphate + Diphosphate (R08528)

## Substrates
- geranyl diphosphate; isopentenyl diphosphate

## Products
- diphosphate; (2Z,6E)-farnesyl diphosphate

## Pathways
- Terpenoid backbone biosynthesis (map00900)
- Biosynthesis of secondary metabolites (map01110)

Name of this enzyme: (2Z,6E)-farnesyl diphosphate synthase
EC 2.5.1.68
Class: Transferases > Transferring alkyl or aryl groups, other than methyl groups > Transferring alkyl or aryl groups, other than methyl groups (only sub-subclass identified to date)
Systematic name: geranyl-diphosphate:isopentenyl-diphosphate geranylcistransferase
Also called: (Z)-farnesyl diphosphate synthase; Z-farnesyl diphosphate synthase

## Comment
- Requires Mg2+ or Mn2+ for activity. The product of this reaction is an intermediate in the synthesis of decaprenyl phosphate, which plays a central role in the biosynthesis of most features of the mycobacterial cell wall, including peptidoglycan, linker unit galactan and arabinan. Neryl diphosphate can also act as substrate.

## Orthologs
- short-chain Z-isoprenyl diphosphate synthase (uppS, K12503)

## History
- EC 2.5.1.68 created 2007, modified 2010

## References
- Schulbach MC et al. Purification, enzymatic characterization, and inhibition of the Z-farnesyl diphosphate synthase from Mycobacterium tuberculosis. J Biol Chem 276:11624-30 (2001) PMID:11152452
